Nitrogen metabolism in Escherichia coli NA114
Subsystem of iECNA114_1301, a genome-scale metabolic model of Escherichia coli NA114. It holds 11 reactions and 17 genes.
The model file names no subsystems; reactions are grouped by the subsystem or pathway that their identifiers have in BiGG, VMH, KEGG or MetaCyc, so a group may be only a fragment of its pathway.

1. Allantoinase (ALLTN), EC 3.5.2.5
   Allantoin + H2O → Allantoate + H+  (cytosol)
   Genes: ybbX [ECNA114_0489]

2. Carbamate kinase (CBMKr), EC 2.7.2.2
   ATP + CO2 + Ammonium ⇌ ADP + Carbamoyl phosphate + 2 H+  (cytosol)
   Genes: arcC [ECNA114_0497] or ECNA114_0313 or yqeA [ECNA114_2915]

3. Nitrate reductase (Ubiquinol-8) (NO3R1bpp)
   Nitrate [periplasm] + Ubiquinol-8 [cytosol] → H2O [periplasm] + Nitrite [periplasm] + Ubiquinone-8 [cytosol]
   Genes: (napB [ECNA114_2295] and napA [ECNA114_2298]) and napC [ECNA114_2294] and napG [ECNA114_2297] and napH [ECNA114_2296]

4. Nitrite Reductase (Ubiquinole-8, periplasm) (NTRIR3pp)
   2 H+ [periplasm] + Nitrite [periplasm] + 3 Ubiquinol-8 [cytosol] → 2 H2O [periplasm] + Ammonium [periplasm] + 3 Ubiquinone-8 [cytosol]
   Genes: nrfA [ECNA114_4246] and nrfB [ECNA114_4247] and nrfC [ECNA114_4248] and nrfD [ECNA114_4249]

5. Nitrite Reductase (Menaquinole-8, periplasm) (NTRIR4pp)
   2 H+ [periplasm] + 3 Menaquinol 8 [cytosol] + Nitrite [periplasm] → 2 H2O [periplasm] + 3 Menaquinone 8 [cytosol] + Ammonium [periplasm]
   Genes: nrfA [ECNA114_4246] and nrfB [ECNA114_4247] and nrfC [ECNA114_4248] and nrfD [ECNA114_4249]

6. Nitrate reductase (Menaquinol-8) (periplasm) (NO3R2bpp), EC 1.7.99.4
   Menaquinol 8 [cytosol] + Nitrate [periplasm] → H2O [periplasm] + Menaquinone 8 [cytosol] + Nitrite [periplasm]
   Genes: (napB [ECNA114_2295] and napA [ECNA114_2298]) and napC [ECNA114_2294]

7. Nitric oxide dioxygenase (NODOx), EC 1.14.12.17
   NADH + 2 Nitric oxide + 2 O2 → H+ + NAD+ + 2 Nitrate  (cytosol)
   Genes: hmpA [ECNA114_2625]

8. Nitric oxide dioxygenase (NODOy), EC 1.14.12.17
   NADPH + 2 Nitric oxide + 2 O2 → H+ + NADP+ + 2 Nitrate  (cytosol)
   Genes: hmpA [ECNA114_2625]

9. NADH:flavorubredoxin oxidoreductase (NHFRBO), EC 1.7.1.14
   H+ + NADH + 2 Nitric oxide → H2O + Nitrous oxide + NAD+  (cytosol)
   Genes: ECNA114_2742 and ygbD [ECNA114_2743]

10. Oxamate transcarbamoylase (OXAMTC), EC 2.1.3.5
   Oxalureate + Phosphate → Carbamoyl phosphate + Oxamate  (cytosol)

11. Ureidoglycolate hydrolase (UGLYCH), EC 3.5.3.19, 3.5.1.116
   H2O + 2 H+ + (-)-Ureidoglycolate → CO2 + Glyoxylate + 2 Ammonium  (cytosol)
   Genes: ECNA114_0483